A biochemical reaction

## Equation
beta-D-Fructose 6-phosphate + ADP <=> beta-D-Fructose 1,6-bisphosphate + AMP

## Compounds
ADP (C00008, C10H15N5O10P2)
AMP (C00020, C10H14N5O7P)
beta-D-Fructose 6-phosphate (C05345, C6H13O9P)
beta-D-Fructose 1,6-bisphosphate (C05378, C6H14O12P2)

## Substrate-product pairs
ADP / AMP (RC00002)
beta-D-Fructose 6-phosphate / beta-D-Fructose 1,6-bisphosphate (RC00017)

Name of this reaction: ADP:D-fructose-6-phosphate 1-phosphotransferase
KEGG reaction R09084

## Enzymes
ADP-specific phosphofructokinase (EC 2.7.1.146)

## Orthologs
ADP-dependent phosphofructokinase/glucokinase (pfkC, K00918)
